A drug

Properties:
  Formula: C14H14O3
  Exact mass: 230.0943
  Mol weight: 230.26

Efficacy:
  Analgesic, Anti-inflammatory, Antipyretic, COX inhibitor

Diseases:
  Rheumatoid arthritis
  Ankylosing spondylitis
  Polyarticular juvenile idiopathic arthritis
  Acute gout

Targets:
  PTGS1 (COX1)
  PTGS2 (COX2)

Pathways of the targets:
  Arachidonic acid metabolism (hsa00590)

Class:
  Anti-inflammatory
  DG01504  Nonsteroidal anti-inflammatory drug (NSAID)
  DG01908  Anti-inflammatory drug, propionic acid derivative

The drug described above: Naproxen (JP18/USP/INN)
KEGG drug D00118
Also called: Naprosyn (TN)

Products:
  NAPROXEN (A-S Medication Solutions), NAPROXEN (A-S Medication Solutions), NAPROXEN (A-S Medication Solutions), NAPROXEN (A-S Medication Solutions), NAPROXEN (A-S Medication Solutions), NAPROXEN (A-S Medication Solutions), NAPROXEN (A-S Medication Solutions), NAPROXEN (A-S Medication Solutions), NAPROXEN (A-S Medication Solutions), NAPROXEN (A-S Medication Solutions), NAPROXEN (A-S Medication Solutions), NAPROXEN (A-S Medication Solutions), NAPROXEN (A-S Medication Solutions), NAPROXEN (A-S Medication Solutions), NAPROXEN (A-S Medication Solutions), NAPROXEN (ANI Pharmaceuticals), NAPROXEN (Acella Pharmaceuticals), NAPROXEN (Advanced Rx Pharmacy of Tennessee), NAPROXEN (Advanced Rx Pharmacy of Tennessee), NAPROXEN (Advanced Rx of Tennessee), NAPROXEN (Advanced Rx of Tennessee), NAPROXEN (Advanced Rx of Tennessee), NAPROXEN (Advanced Rx of Tennessee), NAPROXEN (Advanced Rx of Tennessee), NAPROXEN (American Health Packaging), NAPROXEN (Amneal Pharmaceuticals LLC), NAPROXEN (Amneal Pharmaceuticals NY LLC), NAPROXEN (Amneal Pharmaceuticals of New York LLC), NAPROXEN (Aphena Pharma Solutions - Tennessee), NAPROXEN (Aphena Pharma Solutions - Tennessee), NAPROXEN (Aphena Pharma Solutions - Tennessee), NAPROXEN (Aphena Pharma Solutions - Tennessee), NAPROXEN (Aphena Pharma Solutions - Tennessee), NAPROXEN (Aphena Pharma Solutions - Tennessee), NAPROXEN (Asclemed USA), NAPROXEN (Asclemed USA), NAPROXEN (Asclemed USA), NAPROXEN (Aurobindo Pharma Limited), NAPROXEN (Aurobindo Pharma Limited), NAPROXEN (AvPAK), NAPROXEN (Bryant Ranch Prepack), NAPROXEN (Bryant Ranch Prepack), NAPROXEN (Bryant Ranch Prepack), NAPROXEN (Bryant Ranch Prepack), NAPROXEN (Bryant Ranch Prepack), NAPROXEN (Bryant Ranch Prepack), NAPROXEN (Bryant Ranch Prepack), NAPROXEN (Bryant Ranch Prepack), NAPROXEN (Bryant Ranch Prepack), NAPROXEN (Bryant Ranch Prepack), NAPROXEN (Bryant Ranch Prepack), NAPROXEN (Bryant Ranch Prepack), NAPROXEN (Bryant Ranch Prepack), NAPROXEN (Bryant Ranch Prepack), NAPROXEN (Bryant Ranch Prepack), NAPROXEN (Camber Pharmaceuticals), NAPROXEN (Cameron Pharmaceuticals), NAPROXEN (Cipla USA), NAPROXEN (Cipla USA), NAPROXEN (Coupler LLC), NAPROXEN (DIRECT RX), NAPROXEN (Direct_Rx), NAPROXEN (Exelan Pharmaceuticals), NAPROXEN (Granules Pharmaceuticals), NAPROXEN (Hikma Pharmaceuticals USA), NAPROXEN (MARKSANS PHARMA LIMITED), NAPROXEN (McKesson Corporation dba SKY Packaging), NAPROXEN (Medsource Pharmaceuticals), NAPROXEN (NCS HealthCare of KY), NAPROXEN (Northwind Pharmaceuticals), NAPROXEN (Northwind Pharmaceuticals), NAPROXEN (Northwind Pharmaceuticals), NAPROXEN (Northwind Pharmaceuticals), NAPROXEN (Northwind Pharmaceuticals), NAPROXEN (Northwind Pharmaceuticals), NAPROXEN (NuCare Pharmaceuticals), NAPROXEN (NuCare Pharmaceuticals), NAPROXEN (NuCare Pharmaceuticals), NAPROXEN (NuCare Pharmaceuticals), NAPROXEN (NuCare Pharmaceuticals), NAPROXEN (NuCare Pharmaceuticals), NAPROXEN (PD-Rx Pharmaceuticals), NAPROXEN (PD-Rx Pharmaceuticals), NAPROXEN (PD-Rx Pharmaceuticals), NAPROXEN (PD-Rx Pharmaceuticals), NAPROXEN (PD-Rx Pharmaceuticals), NAPROXEN (PHOENIX RX LLC), NAPROXEN (Pharmasource Meds), NAPROXEN (Preferred Pharmaceuticals), NAPROXEN (Preferred Pharmaceuticals), NAPROXEN (Preferred Pharmaceuticals), NAPROXEN (Preferred Pharmaceuticals), NAPROXEN (Preferred Pharmaceuticals), NAPROXEN (Proficient Rx LP), NAPROXEN (Proficient Rx LP), NAPROXEN (Proficient Rx LP), NAPROXEN (Proficient Rx LP), NAPROXEN (Proficient Rx LP), NAPROXEN (Proficient Rx LP), NAPROXEN (Proficient Rx LP), NAPROXEN (QPharma), NAPROXEN (QPharma), NAPROXEN (Quality Care Products), NAPROXEN (Quality Care Products), NAPROXEN (REMEDYREPACK), NAPROXEN (REMEDYREPACK), NAPROXEN (REMEDYREPACK), NAPROXEN (Radha Pharmaceuticals), NAPROXEN (RedPharm Drug), NAPROXEN (RedPharm Drug), NAPROXEN (RedPharm Drug), NAPROXEN (RedPharm Drug), NAPROXEN (Redpharm Drug), NAPROXEN (ST. MARY'S MEDICAL PARK PHARMACY), NAPROXEN (ST. MARY'S MEDICAL PARK PHARMACY), NAPROXEN (ScieGen Pharmaceuticals), NAPROXEN (St. Mary's Medical Park Pharmacy), NAPROXEN (St. Mary's Medical Park Pharmacy), NAPROXEN (Sunrise Pharmaceutical), NAPROXEN (TIME CAP LABORATORIES), NAPROXEN (TruPharma LLC), NAPROXEN (Zameer Pharmaceuticals LLC), NAPROXEN ORAL SUSPENSION (ANI Pharmaceuticals), NAPROXEN SODIUM (Glenmark Pharmaceuticals)

Classification:
  Anatomical Therapeutic Chemical (ATC) classification > G GENITO URINARY SYSTEM AND SEX HORMONES > G02 OTHER GYNECOLOGICALS > G02C OTHER GYNECOLOGICALS > G02CC Antiinflammatory products for vaginal administration > G02CC02 Naproxen
  Anatomical Therapeutic Chemical (ATC) classification > M MUSCULO-SKELETAL SYSTEM > M01 ANTIINFLAMMATORY AND ANTIRHEUMATIC PRODUCTS > M01A ANTIINFLAMMATORY AND ANTIRHEUMATIC PRODUCTS, NON-STEROIDS > M01AE Propionic acid derivatives > M01AE02 Naproxen
  Anatomical Therapeutic Chemical (ATC) classification > M MUSCULO-SKELETAL SYSTEM > M02 TOPICAL PRODUCTS FOR JOINT AND MUSCULAR PAIN > M02A TOPICAL PRODUCTS FOR JOINT AND MUSCULAR PAIN > M02AA Antiinflammatory preparations, non-steroids for topical use > M02AA12 Naproxen
  USP drug classification > Analgesics > Nonsteroidal Anti-inflammatory Drugs > Naproxen
  Therapeutic category of drugs in Japan > 1  Agents affecting nervous system and sensory organs > 11  Agents affecting central nervous system > 114  Antipyretics and analgesics, anti-inflammatory agents > 1149  Others
  Risk category of Japanese OTC drugs > Drugs requiring guidance > New approved switch OTC drugs > Naproxen
  Drug groups > Anti-inflammatory > DG01504  Nonsteroidal anti-inflammatory drug (NSAID) > DG01908  Anti-inflammatory drug, propionic acid derivative > DG00455  Naproxen
  Drug classes > Anti-inflammatory > DG01504  Nonsteroidal anti-inflammatory drug (NSAID)
  Target-based classification of drugs > Enzymes > Oxidoreductases (EC1) > Prostaglandin synthase > PTGS1 (COX1)
  Target-based classification of drugs > Enzymes > Oxidoreductases (EC1) > Prostaglandin synthase > PTGS2 (COX2)
  Drugs listed in the Japanese Pharmacopoeia > Chemicals
  Rx-to-OTC switch list in Japan [br08314.html]

Comment:
  Propionic acid derivative
  Same as: C01517
  Therapeutic category: 1149
  ATC code: G02CC02 M01AE02 M02AA12
  Chemical structure group: DG00455
  Product (DG00455): D00118<JP/US> D00970<US>
  Product (mixture): D11576<US>

Cross-references:
  CAS: 22204-53-1
  PubChem: 7847186
  PDB-CCD: NPS[PDBj]
  LigandBox: D00118
  NIKKAJI: J9.289D
